# solA-yceO

Organism: Escherichia coli K-12 MG1655
Source: RegulonDB 14.5
Location: 1119307-1120586, reverse strand
Promoter sequences: the transcription start is the capital letter

Genes in order:
1. solA (b1059): N-methyl-L-tryptophan oxidase
2. yceO (b1058): DUF2770 domain-containing protein YceO

Transcription units:
- solA, yceO, from promoter solAp, start -23 from solA, sequence caccggtgcctttaccatttctgggttgtatatctgcattcagttaattactctgcttaaAccatgagagcagagagaaaa. Weak evidence.
